Lysine metabolism in an organism that the file does not name
Subsystem of Published model iPP668, a genome-scale metabolic model of an organism that the file does not name. It holds 1 reaction.
The model file names no subsystems; reactions are grouped by the subsystem or pathway that their identifiers have in BiGG, VMH, KEGG or MetaCyc, so a group may be only a fragment of its pathway.

reaction | equation | compartment | EC | gene rule | PMID
2 aminoadipate transaminase | 2oxoadp + glu-L <=> L2aadp + akg | cytoplasm | 2.6.1.39 | - | -